7-Oxatyphasterol
KEGG compound C17735
Also called: (22R,23R,24S)-3alpha,22,23-Trihydroxy-7-oxa-5alpha-ergostane-6-one

Properties
  Formula: C28H48O5
  Exact mass: 464.3502
  Mol weight: 464.6777

Reactions
  Typhasterol + [Reduced NADPH---hemoprotein reductase] + Oxygen <=> 7-Oxatyphasterol + [Oxidized NADPH---hemoprotein reductase] + 2 H2O (R08841, EC 1.14.14.180, 1.14.14.-)
  7-Oxateasterone <=> 7-Oxatyphasterol (R08842)
  6-Deoxotyphasterol + 3 Oxygen + 3 [Reduced NADPH---hemoprotein reductase] <=> 7-Oxatyphasterol + 4 H2O + 3 [Oxidized NADPH---hemoprotein reductase] (R10683, EC 1.14.-.-)

Pathways
  Brassinosteroid biosynthesis (map00905)

Classification
  Lipids > ST  Sterol lipids > ST01 Sterols > ST0114 Brassinolides and derivatives

Cross-references
  PubChem: 96024065
  ChEBI: 185407
  LIPIDMAPS: LMST01140003
  NIKKAJI: J491.112A
